Pathway: ADP-L-glycero-beta-D-manno-heptose biosynthesis
Organism: Citrifermentans bemidjiense (strain ATCC BAA-1014 / DSM 16622 / JCM 12645 / Bem) (Geobacter bemidjiensis)

Class: Nucleotide-sugar biosynthesis

Sub-pathway: ADP-L-glycero-beta-D-manno-heptose from D-glycero-beta-D-manno-heptose 7-phosphate
Step 1 of 4: Bifunctional protein HldE, gene hldE (Gbem_0864), UniProt B5EEZ1, EC 2.7.1.167, 2.7.7.70
  D-glycero-beta-D-manno-heptose 7-phosphate + ATP = D-glycero-beta-D-manno-heptose 1,7-bisphosphate + ADP + H(+) [RHEA:27473]
  D-glycero-beta-D-manno-heptose 1-phosphate + ATP + H(+) = ADP-D-glycero-beta-D-manno-heptose + diphosphate [RHEA:27465]
  Function: Catalyzes the phosphorylation of D-glycero-D-manno-heptose 7-phosphate at the C-1 position to selectively form D-glycero-beta-D-manno-heptose-1,7-bisphosphate.
  Function: Catalyzes the ADP transfer from ATP to D-glycero-beta-D-manno-heptose 1-phosphate, yielding ADP-D-glycero-beta-D-manno-heptose.
  Evidence for the pathway: by sequence model
Step 3 of 4: Bifunctional protein HldE, gene hldE (Gbem_0864), UniProt B5EEZ1, EC 2.7.1.167, 2.7.7.70
  D-glycero-beta-D-manno-heptose 7-phosphate + ATP = D-glycero-beta-D-manno-heptose 1,7-bisphosphate + ADP + H(+) [RHEA:27473]
  D-glycero-beta-D-manno-heptose 1-phosphate + ATP + H(+) = ADP-D-glycero-beta-D-manno-heptose + diphosphate [RHEA:27465]
  Evidence for the pathway: by sequence model
